Pathway figure: Effects and mechanisms of calycosin in the context of liver disease
Paper: Emerging Role of Calycosin in Inflammatory Diseases: Molecular Mechanisms and Potential Therapeutic Applications. Tongzhan Liu, et al. Biomolecules. 2025 Dec;15(12). PMC12730483, F5
Text mining of the figure suggests these Homo sapiens genes: IRS1, TLR4, NLRP3, FASN

Caption: Effects and mechanisms of calycosin in the context of liver disease. Calycosin acts as an agonist of the farnesoid X receptor signaling pathway to maintain the homeostasis of glucose and lipids in the liver. Calycosin activates FXR to facilitate the expression of the small heterodimer partner, after which it inhibits sterol-regulatory element binding protein 1c, Acetyl-coenzyme A carboxylase, fatty acid synthase, and stearoyl-coenzyme A desaturase 1 expressions, which are responsible for lipogenesis. FXR activation up-regulates the expression of peroxisome proliferator-activated receptor α to increase fatty acid β-oxidation and attenuate fatty acid accumulation. Meanwhile, calycosin suppresses gluconeogenesis via the Shp-mediated inhibition of phosphoenolpyruvate carboxykinase and glucose-6-phosphatase and increases the expression of glucose transporter 4 and phosphorylase insulin receptor substrate 1/2 to promote glucose transport into cells and recover insulin sensitivity. Moreover, calycosin attenuates liver injuries and inflammation by down-regulating the TLR4-mediated nuclear factor kappa-B pathway and NOD-like receptor 3 inflammasome, reducing the risk of liver fibrosis via inhibiting hepatic stellate cell activation-induced extracellular matrix deposition. ACC—Acetyl-coenzyme A carboxylase; ECM—extracellular matrix; FASN—fatty acid synthase; FXR—farnesoid X receptor; G-6-pase—glucose-6-phosphatase; Glut-4—glucose transporter 4; HSC—hepatic stellate cells; NF-κB—nuclear factor kappa-B; NLRP3—NOD-like receptor 3; Pepck—phosphoenolpyruvate carboxykinase; p-IRS-1/2—phosphorylase insulin receptor substrate 1/2; PPARα—peroxisome proliferator-activated receptor α; SCD1—stearoyl-coenzyme A desaturase 1; Shp—small heterodimer partner; Srebp-1c—sterol-regulatory element binding protein 1c; and TLR4—toll like receptor 4. The red upward arrows indicate increases, the green downward arrows indicate decreases and the cross mark represents inhibition
